Pathway figure: Serotonin modulates melatonin synthesis as an autocrine neurotransmitter in the pineal gland
Paper: Serotonin modulates melatonin synthesis as an autocrine neurotransmitter in the pineal gland. Bo Hyun Lee, et al. Proc Natl Acad Sci U S A. 2021 Oct 26;118(43):e2113852118. PMC8639368, F1

Caption: Synthesis and release of 5-HT and melatonin in rat pinealocytes. The enzymatic pathway from L-tryptophan to 5-HT and melatonin uses four enzymes. AANAT is regulated by adrenergic signaling. Two possibilities are shown (red dotted arrows) for the mechanism of release of 5-HT from pinealocytes: through vesicular exocytosis or through monoamine transporters running in reverse (orange). Released serotonin activates serotonin receptors (blue) on the plasma membrane of pinealocytes. We are suggesting that the receptors up-regulate AANAT acting as an auto- or paracrine mechanism to promote melatonin synthesis. AADC, aromatic amino acid decarboxylase; HIOMT, hydroxyindole-O-methyltransferase; TPH, tryptophan hydroxylase.
